# Relacorilant (USAN)
KEGG drug D11336

[Properties]
Formula: C27H22F4N6O3S
Exact mass: 586.1410
Mol weight: 586.56

[Efficacy]
Antineoplastic, Glucocorticoid receptor antagonist

[Targets]
NR3C1 (GR)

[Pathways of the targets]
Neuroactive ligand-receptor interaction (hsa04080)

[Classification]
Target-based classification of drugs > Nuclear receptors > Estrogen like receptors > 3-Ketosteroid receptor > NR3C1 (GR)

[Comment]
Treatment of Cushing's syndrome and oncologic indications (in combination with appropriate chemotherapy)

[Cross-references]
CAS: 1496510-51-0
PubChem: 384585314
